MNXR194327: reaction in the MetaNetX namespace

Reaction: (2E)-geranyl benzoate + CoA = benzoyl-CoA + (2E)-geraniol
Mass and charge balanced.
Compounds:
- (2E)-geranyl benzoate (MNXM1119352; chebi:156234), C17H22O2, charge 0, SMILES CC(C)=CCC/C(C)=C/COC(=O)C1=CC=CC=C1
- CoA (MNXM727276; chebi:57287), C21H32N7O16P3S, charge -4, SMILES CC(C)(COP(=O)([O-])OP(=O)([O-])OC[C@H]1O[C@@H](N2C=NC3=C2N=CN=C3N)[C@H](O)[C@@H]1OP(=O)([O-])[O-])[C@@H](O)C(=O)NCCC(=O)NCCS
- benzoyl-CoA (MNXM1363941; chebi:57369), C28H36N7O17P3S, charge -4, SMILES CC(C)(COP(=O)([O-])OP(=O)([O-])OC[C@H]1O[C@@H](N2C=NC3=C2N=CN=C3N)[C@H](O)[C@@H]1OP(=O)([O-])[O-])[C@@H](O)C(=O)NCCC(=O)NCCSC(=O)C1=CC=CC=C1
- (2E)-geraniol (MNXM740315; chebi:17447), C10H18O, charge 0, SMILES CC(C)=CCC/C(C)=C/CO

The same reaction in each source database:
- Rhea 64844: (2E)-geraniol + benzoyl-CoA = (2E)-geranyl benzoate + CoA
